Organism: Homo sapiens

Ligands in cell-cell communication lists:
- SHANK1 (SH3 and multiple ankyrin repeat domains protein 1): listed by Ramilowski 2015, iTALK; literature supported

Receptor: LPHN2